two disacharide linked murein units, tripeptide crosslinked tetrapeptide (A2pm->D-ala) (middle of chain) (cpd15503) in ModelSEED biochemistry

formula C71H107N13O40R4, charge -4, mass 1749.0; SMILES *O[C@@H]1O[C@H](CO)[C@@H](O[C@@H]2O[C@H](CO)[C@@H](O*)[C@H](O)[C@H]2NC(C)=O)[C@H](O[C@H](C)C(=O)N[C@@H](C)C(=O)N[C@H](CCC(=O)N[C@@H](CCC[C@@H](NC(=O)[C@@H](C)NC(=O)[C@H](CCC[C@@H]([NH3+])C(=O)[O-])NC(=O)CC[C@@H](NC(=O)[C@H](C)NC(=O)[C@@H](C)O[C@@H]2[C@@H](NC(C)=O)[C@H](O*)O[C@H](CO)[C@H]2O[C@@H]2O[C@H](CO)[C@@H](O*)[C@H](O)[C@H]2NC(C)=O)C(=O)[O-])C(=O)[O-])C(=O)[O-])C(=O)[O-])[C@H]1NC(C)=O

Synonyms: a peptidoglycan with D,D tripeptide-tetrapeptide crosslinks  (meso-diaminopimelate containing)

MetaCyc CPD0-2273; BiGG murein3px4p

Formed in:
- H2O + two disacharide linked murein units, pentapeptide crosslinked tetrapeptide (A2pm->D-ala) (middle of chain) <=> Ala-Ala + two disacharide linked murein units, tripeptide crosslinked tetrapeptide (A2pm->D-ala) (middle of chain) (rxn08926, EC 3.4.17.13)
Consumed in:
- H2O + two disacharide linked murein units, tripeptide crosslinked tetrapeptide (A2pm->D-ala) (middle of chain) <=> two linked disacharide tetrapeptide and tripeptide murein units (uncrosslinked, middle of chain) (rxn08896)